Automatic matches of the figure's words to Homo sapiens gene names (unchecked): NTRK2, GC, UHMK1, GNRH1

Caption: LH surge also induces the expression of the full length NTRK2 receptor, which with kisspeptin signaling drives oocyte survival through the PI3K/AKT pathway. In addition, kisspeptin stimulates steroid secretion by theca (TC) and luteal cells (LC).
Paper: The Role of Kisspeptin in Female Reproduction. Sareh Zeydabadi Nejad, et al. Int J Endocrinol Metab. 2017 Jul;15(3):e44337. PMC5702467, Figure 2
Pathway figure: Kisspeptin (KP) Expression in the Ovary Mainly Occurs in the Granulosa Cells (GC) in Response to Preovulatory LH Surge
